Propanoyl-CoA + Acceptor = Propenoyl-CoA + Reduced acceptor ( Valine,Leucine and Isoleucine degradation )

Organism: Homo sapiens
Source: INOH (Pathway Commons 12) MI0030604

Steps:

Step 1: Oxidation/reduction
Equation: Reduced acceptor + Propenoyl-CoA <=> Propanoyl-CoA + Acceptor
Takes place in: cell
Enzyme or catalyst: ACADM | FLJ12592 (ACAD11)
Where:
  Reduced acceptor = hydrogen donor
  Propenoyl-CoA = acryloyl-CoA
  Propanoyl-CoA = propionyl-CoA

Genes (2): ACAD11, ACADM